Pathway: nitrogen metabolism
Organism: Hordeum vulgare (Barley)

Class: Energy metabolism

Member: Ferredoxin-dependent glutamate synthase, UniProt Q08258, EC 1.4.7.1
  2 oxidized [2Fe-2S]-[ferredoxin] + 2 L-glutamate = L-glutamine + 2 reduced [2Fe-2S]-[ferredoxin] + 2-oxoglutarate + 2 H(+) [RHEA:12128]
  Cofactors: [3Fe-4S] cluster, FAD, FMN
  Location: Plastid, chloroplast stroma
